# IMP 1,2-hydrolase (decyclizing)
KEGG reaction R01127

Equation
IMP + H2O <=> 1-(5'-Phosphoribosyl)-5-formamido-4-imidazolecarboxamide

Compounds
H2O (C00001, H2O)
IMP (C00130, C10H13N4O8P)
1-(5'-Phosphoribosyl)-5-formamido-4-imidazolecarboxamide (C04734, C10H15N4O9P)

Substrate-product pairs
IMP / 1-(5'-Phosphoribosyl)-5-formamido-4-imidazolecarboxamide (RC00456)

Pathways
Purine metabolism (map00230)
Metabolic pathways (map01100)
Biosynthesis of secondary metabolites (map01110)

Modules
De novo purine biosynthesis, PRPP + glutamine => IMP (M00048)

Enzymes
IMP cyclohydrolase (EC 3.5.4.10)

Orthologs
phosphoribosylaminoimidazolecarboxamide formyltransferase / IMP cyclohydrolase (purH, K00602): human ATIC; budding yeast ADE16, ADE17; Arabidopsis AT2G35040; E. coli purH
IMP cyclohydrolase (purO, K11176)

Cross-references
RHEA: 18448
